Organism: Saccharopolyspora erythraea NRRL 2338
Source: RegPrecise 3
Regulator type: Transcription factor
Regulation mode: repressor
Size: 18 genes in 13 operons
Method: comparative genomics reconstruction; positions are relative to the first gene's start codon

Regulated operons:
- dasR2-nagE-ptsH. Site: ACTGGTTTAGACCGGA at -124 (score 4.7). Genes: dasR2 (SACE_2060): Transcriptional regulator of N-Acetylglucosamine utilization, GntR family; nagE (SACE_2059): PTS system, N-acetylglucosamine-specific IIB component (EC 2.7.1.69) / PTS system, N-acetylglucosamine-specific IIC component (EC 2.7.1.69); ptsH (SACE_2058): Phosphotransferase system, phosphocarrier protein HPr.
- chiC-chiC. Site: GGTGGTCTAGACCTTA at -172 (score 4.6). Genes: chiC (SACE_6558): Chitinase (EC 3.2.1.14); chiC (SACE_6557): Chitinase (EC 3.2.1.14).
- chi. Site: GGTGGTACAAACCAAT at -99 (score 4.7). Genes: chi (SACE_1076): Chitinase (EC 3.2.1.14).
- hex. Site: TTTGGTCTATACCTTT at -51 (score 4.7). Genes: hex (SACE_3851): Beta-hexosaminidase (EC 3.2.1.52).
- ptsI. Site: TATGGTCTAGACCATG at -13 (score 4.7). Genes: ptsI (SACE_7368): Phosphoenolpyruvate-protein phosphotransferase of PTS system (EC 2.7.3.9).
- chiB. Sites: ATTGGACCGGACCATT at -104 (score 4.4); GGTGGTCCAGTCCACT at -77 (score 4.7). Genes: chiB (SACE_2232): Chitinase (EC 3.2.1.14).
- chb. Sites: GTTGGACTGGACCAAA at -143 (score 4.7); CATGGTCTGGACCAAA at -121 (score 4.7). Genes: chb (SACE_0110): Chitin binding protein.
- chiA. Site: AGTGGTCTAGTCCATT at -71 (score 5.1). Genes: chiA (SACE_5394): Chitinase A precursor (EC 3.2.1.14).
- nagF-nagG. Site: TCCGGTCTAAACCAGT at -159 (score 4.7). Genes: nagF (SACE_2061): PTS system N-acetylglucosamine-specific EIIB component; nagG (SACE_2062): PTS system N-acetylglucosamine-specific EIIA component.
- chi. Site: ACTGGTCTGGACCAAA at -68 (score 5.3). Genes: chi (SACE_3887): Chitinase (EC 3.2.1.14).
- nagB2. Site: ATTGGTCTAGACCTGG at -34 (score 4.9). Genes: nagB2 (SACE_0498): Glucosamine-6-phosphate deaminase [isomerizing], alternative (EC 3.5.99.6).
- glmS. Site: GGAGGTATGGACCAAT at -38 (score 4.5). Genes: glmS (SACE_6768): Glucosamine--fructose-6-phosphate aminotransferase [isomerizing] (EC 2.6.1.16).
- nagK2-nagA. Site: GTTGGTGTAGACCACT at -43 (score 5.3). Genes: nagK2 (SACE_7183): Predicted N-acetylglucosamine kinase, glucokinase-like (EC 2.7.1.59); nagA (SACE_7184): N-acetylglucosamine-6-phosphate deacetylase (EC 3.5.1.25).

Regulon: DasR regulon
Biological process: N-acetylglucosamine utilization
Effector: Glucosamine-6-phosphate
Regulator family: GntR/Others
Regulator locus tag: SACE_0500, SACE_2060
Regulog: DasR - Frankineae/Propionibacterineae/Pseudonocardiaceae
